Signaling by PDGFRA transmembrane, juxtamembrane and kinase domain mutants

Organism: Homo sapiens
Source: Reactome R-HSA-9673767

PDGFRA is a type III transmembrane receptor tyrosine kinase. The extracellular domain consists of 5 immunoglobulin (IG) domains that contribute to dimerization and ligand binding. The intracellular region has a juxtamembrane domain that plays a role in autoinhibiting the receptor in the absence of ligand, and a bi-lobed kinase region with an activation loop and the catalytic cleft (reviewed in Klug et al, 2018). Upon ligand binding, PDGFRA undergoes dimerization and transautophosphorylation at at least 11 tyrosine residues in the intracellular domain. These phosphorylated residues are binding sites for downstream effectors of PDGFRA-responsive signaling pathways (reviewed in Klug et al, 2018; Roskoski, 2018).
PDGFRA is subject to activating mutations in a number of cancers, including gastrointestinal stromal tumors (GIST), melanoma and haematological cancers (reviewed in Corless et al, 2011; Wang et al, 2016; Roskoski, 2018). The most prevalent mutations in PDGFRA are at residue V561 in the juxtamembrane domain, N659 in the small lobe of the kinase domain and D842 in the activation loop of the kinase domain. PDGFRA is also subject to short deletions in the activation loop segment (reviewed in Roskoski, 2018). Acitvated forms of the protein may signal from the plasma membrane, similar to the wild type receptor, however there is also evidence that some mutants, notably D842V and V561D localize primarily to the Golgi membrane (Bahlawane et al, 2014). Activated PDGFRA mutants signal constitutively in the absence of ligand (reviewed in Roskoski, 2018; Wang et al, 2016; Klug et al, 2018).
PMID: 22089421, 27170215, 29408302, 25880691, 29964125

Parent pathway: Signaling by PDGFR in disease

Steps, following the curated links (steps without a link are placed after those that make their inputs):

Reaction 1: Ligand-independent dimerization of PDGFR mutants
Reaction: 2 PDGFR mutant receptors -> PDGFR mutant dimers
Compartment: plasma membrane
Activating missense and small in-frame deletion mutations in PDGFRA occur in some cancers, including KIT-mutant negative gastroinstestinal tumors (GIST) and haematological malignancies (Corless et al, 2005; Heinrich et al, 2003; Hirota et al, 2003; Poveda et al, 2017; reviewed in Roskoski, 2018; Klug et al, 2018). Mutations cluster in the autoinhibitory juxtamembrane domain or the kinase domain, but are also found at low frequency in the transmembrane domain (Heinrich et al, 2003; Corless et al, 2005; Velghe et al, 2014; Ip et al, 2018; reviewed in Klug et al, 2018). Most characterized gain-of-function PDGFRA mutants activate aberrant signaling by promoting ligand-independent dimerization and autophosphorylation (Heinrich et al, 2003; Corless et al, 2005; Velghe et al, 2014; reviewed in Klug et al, 2018).
Where:
  PDGFR mutant receptors = any of juxtamembrane domain mutants of PDGFRA, kinase domain mutants of PDGFRA, transmembrane domain PDGFRA mutants
  juxtamembrane domain mutants of PDGFRA = any of PDGFRA V561D, PDGFRA V561A
  kinase domain mutants of PDGFRA = any of PDGFRA D842V, PDGFRA D842Y, PDGFRA D846Y, PDGFRA N848K, PDGFRA Y849C, PDGFRA D842_D846del, PDGFRA D842_H845del, PDGFRA D842_I843delinsV, PDGFRA D842_M844del, PDGFRA D842del, PDGFRA D843_844del, PDGFRA D843_845del, PDGFRA I843_D846del, PDGFRA D842L, PDGFRA D846V
  PDGFRA D842_D846del: with Deletion of residues 842 to 846
  PDGFRA D842_H845del: with Deletion of residues 842 to 845
  PDGFRA D842_I843delinsV: with Replacement of residues 842 to 843 by V
  PDGFRA D842_M844del: with Deletion of residues 842 to 844
  PDGFRA D842del: with Deletion of residues 842 to 842
  PDGFRA D843_844del: with Deletion of residues 843 to 844
  PDGFRA D843_845del: with Deletion of residues 843 to 845
  PDGFRA I843_D846del: with Deletion of residues 843 to 846
  transmembrane domain PDGFRA mutants = any of PDGFRA V536E, PDGFRA V536M
  PDGFR mutant dimers = any of juxtamembrane domain PDGFRA mutant dimers, kinase domain PDGFRA mutant dimers, transmembrane domain PDGFRA mutant dimers
  juxtamembrane domain PDGFRA mutant dimers = any of PDGFRA V561D dimer, PDGFRA V561A dimer
  PDGFRA V561D dimer = complex of 2 PDGFRA V561D
  PDGFRA V561A dimer = complex of 2 PDGFRA V561A
  kinase domain PDGFRA mutant dimers = any of PDGFRA D842V dimer, PDGFRA D842Y dimer, PDGFRA D842_D846del dimer, PDGFRA D842_H845del dimer, PDGFRA D842_I843delinsV dimer, PDGFRA D842_M844del dimer, PDGFRA D842del dimer, PDGFRA D843_844del dimer, PDGFRA D843_845 del dimer, PDGFRA D843_846 del dimer, PDGFRA D846Y dimer, PDGFRA N848K dimer, PDGFRA Y849C dimer, PDGFRA D842L dimer, PDGFRA D846V dimer
  PDGFRA D842V dimer = complex of 2 PDGFRA D842V
  PDGFRA D842Y dimer = complex of 2 PDGFRA D842Y
  PDGFRA D842_D846del dimer = complex of 2 PDGFRA D842_D846del
  PDGFRA D842_H845del dimer = complex of 2 PDGFRA D842_H845del
  PDGFRA D842_I843delinsV dimer = complex of 2 PDGFRA D842_I843delinsV
  PDGFRA D842_M844del dimer = complex of 2 PDGFRA D842_M844del
  PDGFRA D842del dimer = complex of 2 PDGFRA D842del
  PDGFRA D843_844del dimer = complex of 2 PDGFRA D843_844del
  PDGFRA D843_845 del dimer = complex of 2 PDGFRA D843_845del
  PDGFRA D843_846 del dimer = complex of 2 PDGFRA I843_D846del
  PDGFRA D846Y dimer = complex of 2 PDGFRA D846Y
  PDGFRA N848K dimer = complex of 2 PDGFRA N848K
  PDGFRA Y849C dimer = complex of 2 PDGFRA Y849C
  PDGFRA D842L dimer = complex of 2 PDGFRA D842L
  PDGFRA D846V dimer = complex of 2 PDGFRA D846V
  transmembrane domain PDGFRA mutant dimers = any of PDGFRA V536E dimer, PDGFRA V536M dimer
  PDGFRA V536E dimer = complex of 2 PDGFRA V536E
  PDGFRA V536M dimer = complex of 2 PDGFRA V536M
PMID: 30389923, 12522257, 12949711, 29408302, 23752188, 15928335, 28351781, 29964125
Followed by: step 2

Reaction 2: Autophosphorylation of PDGFR mutant dimers
Reaction: PDGFR mutant dimers [plasma membrane] + 22 ATP [cytosol] -> p-11Y PDGFR mutant receptor dimers [plasma membrane] + 22 ADP [cytosol]
Catalysed by: PDGFR mutant dimers [plasma membrane], protein tyrosine kinase activity (EC 2.7.10.2)
Activating mutations in the kinase, juxtamembrane and transmembrane domains of PDGFRA lead to constitutive, ligand-independent dimerization and trans-autophosphorylation, and stimulate downstream signaling pathways (Heinrich et al, 2003; Hirota et al, 2003; Corless et al, 2005; Velghe et al, 2014; reviewed in Roskoski et al, 2018; Klug et al, 2018).
Where:
  p-11Y PDGFR mutant receptor dimers = any of p-11Y transmembrane domain PDGFRA mutant dimers, p-11Y juxtamembrane domain mutant PDGFRA dimers of PDGFRA, p-11Y kinase domain PDGFRA mutant dimers
  p-11Y transmembrane domain PDGFRA mutant dimers = any of p-11Y PDGFRA V536E dimer, p-11Y PDGFRA V536M dimer
  p-11Y PDGFRA V536E dimer = complex of 2 p-11Y PDGFRA V536E
  p-11Y PDGFRA V536E: with O4'-phospho-L-tyrosine at 1018, O4'-phospho-L-tyrosine at 572, O4'-phospho-L-tyrosine at 574, O4'-phospho-L-tyrosine at 720, O4'-phospho-L-tyrosine at 731, O4'-phospho-L-tyrosine at 742, O4'-phospho-L-tyrosine at 754, O4'-phospho-L-tyrosine at 762, O4'-phospho-L-tyrosine at 768, O4'-phospho-L-tyrosine at 988, O4'-phospho-L-tyrosine at 849
  p-11Y PDGFRA V536M dimer = complex of 2 p-11Y PDGFRA V536M
  p-11Y PDGFRA V536M: with O4'-phospho-L-tyrosine at 1018, O4'-phospho-L-tyrosine at 572, O4'-phospho-L-tyrosine at 574, O4'-phospho-L-tyrosine at 720, O4'-phospho-L-tyrosine at 731, O4'-phospho-L-tyrosine at 742, O4'-phospho-L-tyrosine at 754, O4'-phospho-L-tyrosine at 762, O4'-phospho-L-tyrosine at 768, O4'-phospho-L-tyrosine at 988, O4'-phospho-L-tyrosine at 849
  p-11Y juxtamembrane domain mutant PDGFRA dimers of PDGFRA = any of p-11Y PDGFRA V561D dimer, p-11Y PDGFRA V561A dimer
  p-11Y PDGFRA V561D dimer = complex of 2 p-11Y PDGFRA V561D
  p-11Y PDGFRA V561D: with O4'-phospho-L-tyrosine at 1018, O4'-phospho-L-tyrosine at 572, O4'-phospho-L-tyrosine at 574, O4'-phospho-L-tyrosine at 720, O4'-phospho-L-tyrosine at 731, O4'-phospho-L-tyrosine at 742, O4'-phospho-L-tyrosine at 754, O4'-phospho-L-tyrosine at 762, O4'-phospho-L-tyrosine at 768, O4'-phospho-L-tyrosine at 988, O4'-phospho-L-tyrosine at 849
  p-11Y PDGFRA V561A dimer = complex of 2 p-11Y PDGFRA V561A
  p-11Y PDGFRA V561A: with O4'-phospho-L-tyrosine at 1018, O4'-phospho-L-tyrosine at 572, O4'-phospho-L-tyrosine at 574, O4'-phospho-L-tyrosine at 720, O4'-phospho-L-tyrosine at 731, O4'-phospho-L-tyrosine at 742, O4'-phospho-L-tyrosine at 754, O4'-phospho-L-tyrosine at 762, O4'-phospho-L-tyrosine at 768, O4'-phospho-L-tyrosine at 988, O4'-phospho-L-tyrosine at 849
  p-11Y kinase domain PDGFRA mutant dimers = any of p-10Y PDGFRA Y849C dimer, p-11Y PDGFRA D842V dimer, p-11Y PDGFRA D842Y dimer, p-11Y PDGFRA D842_D846del dimer, p-11Y PDGFRA D842_H845del dimer, p-11Y PDGFRA D842_I843delinsV dimer, p-11Y PDGFRA D842_M844del dimer, p-11Y PDGFRA D842del dimer, p-11Y PDGFRA D843_844del dimer, p-11Y PDGFRA D843_845 del dimer, p-11Y PDGFRA D843_846 del dimer, p-11Y PDGFRA D846Y dimer, p-11Y PDGFRA N848K dimer, p-11Y PDGFRA D842L, p-11Y PDGFRA D846V dimer
  p-10Y PDGFRA Y849C dimer = complex of 2 p-10Y PDGFRA Y849C
  p-10Y PDGFRA Y849C: with O4'-phospho-L-tyrosine at 1018, O4'-phospho-L-tyrosine at 572, O4'-phospho-L-tyrosine at 574, O4'-phospho-L-tyrosine at 720, O4'-phospho-L-tyrosine at 731, O4'-phospho-L-tyrosine at 742, O4'-phospho-L-tyrosine at 754, O4'-phospho-L-tyrosine at 762, O4'-phospho-L-tyrosine at 768, O4'-phospho-L-tyrosine at 988
  p-11Y PDGFRA D842V dimer = complex of 2 p-11Y PDGFRA D842V
  p-11Y PDGFRA D842V: with O4'-phospho-L-tyrosine at 1018, O4'-phospho-L-tyrosine at 572, O4'-phospho-L-tyrosine at 574, O4'-phospho-L-tyrosine at 720, O4'-phospho-L-tyrosine at 731, O4'-phospho-L-tyrosine at 742, O4'-phospho-L-tyrosine at 754, O4'-phospho-L-tyrosine at 762, O4'-phospho-L-tyrosine at 768, O4'-phospho-L-tyrosine at 988, O4'-phospho-L-tyrosine at 849
  p-11Y PDGFRA D842Y dimer = complex of 2 p-11Y PDGFRA D842Y
  p-11Y PDGFRA D842Y: with O4'-phospho-L-tyrosine at 1018, O4'-phospho-L-tyrosine at 572, O4'-phospho-L-tyrosine at 574, O4'-phospho-L-tyrosine at 720, O4'-phospho-L-tyrosine at 731, O4'-phospho-L-tyrosine at 742, O4'-phospho-L-tyrosine at 754, O4'-phospho-L-tyrosine at 762, O4'-phospho-L-tyrosine at 768, O4'-phospho-L-tyrosine at 988, O4'-phospho-L-tyrosine at 849
  p-11Y PDGFRA D842_D846del dimer = complex of 2 p-11Y PDGFRA D842_D846del
  p-11Y PDGFRA D842_D846del: with Deletion of residues 842 to 846, O4'-phospho-L-tyrosine at 1018, O4'-phospho-L-tyrosine at 572, O4'-phospho-L-tyrosine at 574, O4'-phospho-L-tyrosine at 720, O4'-phospho-L-tyrosine at 731, O4'-phospho-L-tyrosine at 742, O4'-phospho-L-tyrosine at 754, O4'-phospho-L-tyrosine at 762, O4'-phospho-L-tyrosine at 768, O4'-phospho-L-tyrosine at 988, O4'-phospho-L-tyrosine at 849
  p-11Y PDGFRA D842_H845del dimer = complex of 2 p-11Y PDGFRA D842_H845del
  p-11Y PDGFRA D842_H845del: with Deletion of residues 842 to 845, O4'-phospho-L-tyrosine at 1018, O4'-phospho-L-tyrosine at 572, O4'-phospho-L-tyrosine at 574, O4'-phospho-L-tyrosine at 720, O4'-phospho-L-tyrosine at 731, O4'-phospho-L-tyrosine at 742, O4'-phospho-L-tyrosine at 754, O4'-phospho-L-tyrosine at 762, O4'-phospho-L-tyrosine at 768, O4'-phospho-L-tyrosine at 988, O4'-phospho-L-tyrosine at 849
  p-11Y PDGFRA D842_I843delinsV dimer = complex of 2 p-11Y-PDGFRA D842_I843delinsV
  p-11Y-PDGFRA D842_I843delinsV: with Replacement of residues 842 to 843 by V, O4'-phospho-L-tyrosine at 1018, O4'-phospho-L-tyrosine at 572, O4'-phospho-L-tyrosine at 574, O4'-phospho-L-tyrosine at 720, O4'-phospho-L-tyrosine at 731, O4'-phospho-L-tyrosine at 742, O4'-phospho-L-tyrosine at 754, O4'-phospho-L-tyrosine at 762, O4'-phospho-L-tyrosine at 768, O4'-phospho-L-tyrosine at 988, O4'-phospho-L-tyrosine at 849
  p-11Y PDGFRA D842_M844del dimer = complex of 2 p-11Y PDGFRA D843_844del
  p-11Y PDGFRA D843_844del: with Deletion of residues 843 to 844, O4'-phospho-L-tyrosine at 1018, O4'-phospho-L-tyrosine at 572, O4'-phospho-L-tyrosine at 574, O4'-phospho-L-tyrosine at 720, O4'-phospho-L-tyrosine at 731, O4'-phospho-L-tyrosine at 742, O4'-phospho-L-tyrosine at 754, O4'-phospho-L-tyrosine at 762, O4'-phospho-L-tyrosine at 768, O4'-phospho-L-tyrosine at 988, O4'-phospho-L-tyrosine at 849
  p-11Y PDGFRA D842del dimer = complex of 2 p-11Y PDGFRA D842del
  p-11Y PDGFRA D842del: with Deletion of residues 842 to 842, O4'-phospho-L-tyrosine at 1018, O4'-phospho-L-tyrosine at 572, O4'-phospho-L-tyrosine at 574, O4'-phospho-L-tyrosine at 720, O4'-phospho-L-tyrosine at 731, O4'-phospho-L-tyrosine at 742, O4'-phospho-L-tyrosine at 754, O4'-phospho-L-tyrosine at 762, O4'-phospho-L-tyrosine at 768, O4'-phospho-L-tyrosine at 988, O4'-phospho-L-tyrosine at 849
  p-11Y PDGFRA D843_844del dimer = complex of 2 p-11Y PDGFRA D843_844del
  p-11Y PDGFRA D843_845 del dimer = complex of 2 p-11Y PDGFRA D843_845del
  p-11Y PDGFRA D843_845del: with Deletion of residues 843 to 845, O4'-phospho-L-tyrosine at 1018, O4'-phospho-L-tyrosine at 572, O4'-phospho-L-tyrosine at 574, O4'-phospho-L-tyrosine at 720, O4'-phospho-L-tyrosine at 731, O4'-phospho-L-tyrosine at 742, O4'-phospho-L-tyrosine at 754, O4'-phospho-L-tyrosine at 762, O4'-phospho-L-tyrosine at 768, O4'-phospho-L-tyrosine at 988, O4'-phospho-L-tyrosine at 849
  p-11Y PDGFRA D843_846 del dimer = complex of 2 p-11Y PDGFRA D843_846del
  p-11Y PDGFRA D843_846del: with Deletion of residues 843 to 846, O4'-phospho-L-tyrosine at 1018, O4'-phospho-L-tyrosine at 572, O4'-phospho-L-tyrosine at 574, O4'-phospho-L-tyrosine at 720, O4'-phospho-L-tyrosine at 731, O4'-phospho-L-tyrosine at 742, O4'-phospho-L-tyrosine at 754, O4'-phospho-L-tyrosine at 762, O4'-phospho-L-tyrosine at 768, O4'-phospho-L-tyrosine at 988, O4'-phospho-L-tyrosine at 849
  p-11Y PDGFRA D846Y dimer = complex of 2 p-11Y PDGFRA D846Y
  p-11Y PDGFRA D846Y: with O4'-phospho-L-tyrosine at 1018, O4'-phospho-L-tyrosine at 572, O4'-phospho-L-tyrosine at 574, O4'-phospho-L-tyrosine at 720, O4'-phospho-L-tyrosine at 731, O4'-phospho-L-tyrosine at 742, O4'-phospho-L-tyrosine at 754, O4'-phospho-L-tyrosine at 762, O4'-phospho-L-tyrosine at 768, O4'-phospho-L-tyrosine at 988, O4'-phospho-L-tyrosine at 849
  p-11Y PDGFRA N848K dimer = complex of 2 p-11Y PDGFRA N848K
  p-11Y PDGFRA N848K: with O4'-phospho-L-tyrosine at 1018, O4'-phospho-L-tyrosine at 572, O4'-phospho-L-tyrosine at 574, O4'-phospho-L-tyrosine at 720, O4'-phospho-L-tyrosine at 731, O4'-phospho-L-tyrosine at 742, O4'-phospho-L-tyrosine at 754, O4'-phospho-L-tyrosine at 762, O4'-phospho-L-tyrosine at 768, O4'-phospho-L-tyrosine at 988, O4'-phospho-L-tyrosine at 849
  p-11Y PDGFRA D842L = complex of 2 p-11Y PDGFRA D842L dimer
  p-11Y PDGFRA D842L dimer: with O4'-phospho-L-tyrosine at 1018, O4'-phospho-L-tyrosine at 572, O4'-phospho-L-tyrosine at 574, O4'-phospho-L-tyrosine at 720, O4'-phospho-L-tyrosine at 731, O4'-phospho-L-tyrosine at 742, O4'-phospho-L-tyrosine at 754, O4'-phospho-L-tyrosine at 762, O4'-phospho-L-tyrosine at 768, O4'-phospho-L-tyrosine at 988, O4'-phospho-L-tyrosine at 849
  p-11Y PDGFRA D846V dimer = complex of 2 p-11Y PDGFRA D846V
  p-11Y PDGFRA D846V: with O4'-phospho-L-tyrosine at 1018, O4'-phospho-L-tyrosine at 572, O4'-phospho-L-tyrosine at 574, O4'-phospho-L-tyrosine at 720, O4'-phospho-L-tyrosine at 731, O4'-phospho-L-tyrosine at 742, O4'-phospho-L-tyrosine at 754, O4'-phospho-L-tyrosine at 762, O4'-phospho-L-tyrosine at 768, O4'-phospho-L-tyrosine at 988, O4'-phospho-L-tyrosine at 849
PMID: 12522257, 12949711, 23752188, 29408302, 15928335, 29964125
Followed by: step 5, step 3, step 7

Reaction 3: PI3-kinase binds to mutant PDGFR receptor
Reaction: PI3K [cytosol] + p-11Y PDGFR mutant receptor dimers [plasma membrane] -> p-11Y PDGFR mutant dimers:PI3K [plasma membrane]
Gain-of-function mutants of PDGFRA bind to phosphatidylinositol-3' kinase (PI3K) to activate AKT signaling, as assessed by the presence of phosphorylated AKT in Western blot analysis (Heinrich et al, 2003; Ohashi et al, 2004; reviewed in Corless et al, 2011). Interaction of PI3K with mutant PDGFRA receptors is assumed to occur through binding to phosphorylated Y731 and Y742 as is the case for the wild-type receptor, although this hasn't been directly demonstrated (reviewed in Roskoski, 2018).
Where:
  PI3K = complex of PI3K-catalytic subunit, PI3K-regulatory subunit
  PI3K-catalytic subunit = any of PIK3CA, PIK3CB
  PI3K-regulatory subunit = any of PIK3R1, PIK3R2
  p-11Y PDGFR mutant dimers:PI3K = complex of PI3K, p-11Y PDGFR mutant receptor dimers
PMID: 15221957, 22089421, 12522257, 29408302
Followed by: step 4

Reaction 4: PI3K catalyses the phosphorylation of PIP2 to PIP3 downstream of mutant PDGFR
Reaction: PIP2 [plasma membrane] + ATP [cytosol] -> PIP3 [plasma membrane] + ADP [cytosol]
Catalysed by: p-11Y PDGFR mutant dimers:PI3K [plasma membrane], 1-phosphatidylinositol-4,5-bisphosphate 3-kinase activity (active unit: PI3K) (EC 2.7.1.153)
PI3K/AKT signaling is initiated downstream of PDGFRA gain-of-function missense and in-frame deletion mutants as assessed by the presence of phosphorylated AKT in Western blot analysis (Heinrich et al, 2003; Osashi et al, 2005; Bahlawane et al, 2015; Paugh et al, 2013; reviewed in Corless et al, 2011).
Where:
  PIP2 = 1-phosphatidyl-1D-myo-inositol 4,5-bisphosphate(5-)
  PIP3 = 1-phosphatidyl-1D-myo-inositol 3,4,5-trisphosphate(7-)
PMID: 15221957, 22089421, 12522257, 23970477, 25880691

Reaction 5: GRB2:SOS1 complex binds to mutant PDGFR receptor
Reaction: p-11Y PDGFR mutant receptor dimers [plasma membrane] + GRB2-1:SOS1 [cytosol] -> p-11Y PDGFR mutatnt receptors:GRB2:SOS1 [plasma membrane]
MAP kinase signaling is activated downstream of gain-of-function missense and in-frame deletion PDGFRA mutants, as assessed by increased levels of phosphorylated MAPK3 and MAPK1 proteins (ERK1 and ERK2, respectively) (Heinrich et al, 2003; Corless et al, 2005; Ohashi et al, 2004; Velghe et al, 2014). RAS and MAPK activation is assumed to occur through the recruitment of GRB2:SOS1 to phosphorylated T720, as is the case for the wild-type receptor, although this has not been conclusively demonstrated (Bazenet et al, 1996; reviewed in Corless et al, 2011; Roskoski, 2018).
Where:
  GRB2-1:SOS1 = complex of GRB2-1, SOS1
  p-11Y PDGFR mutatnt receptors:GRB2:SOS1 = complex of p-11Y PDGFR mutant receptor dimers, GRB2-1:SOS1
PMID: 15221957, 22089421, 12522257, 23752188, 29408302, 15928335, 8943348

Reaction 6: SOS-mediated nucleotide exchange of RAS downstream of mutant PDGFR receptors
Reaction: p21 RAS:GDP [plasma membrane] + GTP [cytosol] -> GDP [cytosol] + p21 RAS:GTP [plasma membrane]
Catalysed by: p-11Y PDGFR mutatnt receptors:GRB2:SOS1 [plasma membrane], guanyl-nucleotide exchange factor activity (active unit: SOS1)
SOS-mediated exchange of GTP for GDP on RAS is predicted to be stimulated by gain-of-function PDGFRA mutants, based on the increased levels of phosphorylated MAPK3 and MAPK1 proteins (ERK1 and ERK2, respectively) (Heinrich et al, 2003; Corless et al, 2005; Ohashi et al, 2004; Velghe et al, 2014; reviewed in Corless et al, 2011; Roskoski, 2018).
Where:
  p21 RAS:GDP = complex of GDP, mature p21 RAS
  mature p21 RAS = any of S-Farn-Me-PalmS KRAS4A, S-Farn-Me PalmS NRAS, S-Farn-Me-2xPalmS HRAS, S-Farn-Me KRAS4B
  S-Farn-Me-PalmS KRAS4A: with S-farnesyl-L-cysteine methyl ester at 186, S-palmitoyl-L-cysteine at 180
  S-Farn-Me PalmS NRAS: with S-farnesyl-L-cysteine methyl ester at 186, S-palmitoyl-L-cysteine at 181
  S-Farn-Me-2xPalmS HRAS: with S-farnesyl-L-cysteine methyl ester at 186, S-palmitoyl-L-cysteine at 181, S-palmitoyl-L-cysteine at 184
  S-Farn-Me KRAS4B: with S-farnesyl-L-cysteine methyl ester at 185
  p21 RAS:GTP = complex of GTP, mature p21 RAS
PMID: 15221957, 22089421, 12522257, 23752188, 29408302, 15928335
Follows, from another pathway: GRB2:SOS1 complex binds to the active receptor (in Downstream signal transduction)

Reaction 7: STAT binds to the mutant PDGFRA receptor
Reaction: p-11Y PDGFR mutant receptor dimers [plasma membrane] + STAT1, STAT3 [cytosol] -> p-11Y PDGFRA mutant receptor dimer:STAT [plasma membrane]
Like the WT receptor, gain-of-function missense and in-frame deletion mutants of PDGFRA appear to act through the STAT signaling pathway. Binding and phosphorylation of SRC and subsequently STAT1 and 3 has been demonstrated for the activation loop D842V mutant, the juxtamembrane domain V561D mutant and for a small number of short in-frame deletion mutants in the kinase and juxtamembrane domain region. Specificity for interaction with different STAT family members is likely to vary depending on the PDGFRA mutation (Heinrich et al, 2003; Velghe et al, 2014; reviewed in Klug et al, 2018; Wang et al, 2016; Corless et al, 2011).
Where:
  STAT1, STAT3 = any of STAT3, STAT1
  p-11Y PDGFRA mutant receptor dimer:STAT = complex of p-11Y PDGFR mutant receptor dimers, STAT1, STAT3
PMID: 27170215, 22089421, 12522257, 23752188, 29964125

Participating genes (12): GRB2, HRAS, KRAS, NRAS, PDGFRA, PIK3CA, PIK3CB, PIK3R1, PIK3R2, SOS1, STAT1, STAT3